HNRNPD: innate immunity interactions
Curated in InnateDB. Organism: Homo sapiens.

- CDK7 interacts with HNRNPD (physical association; CDK7 rna). coimmunoprecipitation, epithelial cell, cervical cancer cell line, PMID 15257295
- CXCL5 interacts with HNRNPD (physical association; CXCL5 rna). coimmunoprecipitation, epithelial cell, cervical cancer cell line, PMID 15257295
- Complex of 3 interactors (physical association). anti bait coimmunoprecipitation, eosinophilic myeloblast, peripheral blood, PMID 16273101
- Complex of 3 interactors (physical association). anti bait coimmunoprecipitation, head and neck squamous cell carcinoma cell line, PMID 26318153
- Complex of 3 interactors (physical association). coimmunoprecipitation, T cell, peripheral blood mononuclear cell, PMID 17082615
- EED interacts with HNRNPD (physical association). anti bait coimmunoprecipitation, epithelial cell, prostate gland, PMID 24457600; affinity chromatography technology, PMID 24457600
- ELAVL1 interacts with HNRNPD (physical association). coimmunoprecipitation, epithelial cell, cervical cancer cell line, PMID 15257295; anti bait coimmunoprecipitation, eosinophilic myeloblast, peripheral blood, PMID 18188456
- ELAVL1 interacts with HNRNPD (physical association). coimmunoprecipitation, epithelial cell, cervical cancer cell line, PMID 17620417; affinity chromatography technology, epithelial cell, cervical cancer cell line, PMID 17620417
- ELAVL1 interacts with HNRNPD (transcriptional regulation). coimmunoprecipitation, epithelial cell, cervical cancer cell line, PMID 17620417; affinity chromatography technology, epithelial cell, cervical cancer cell line, PMID 17620417
- HMOX1 interacts with HNRNPD (physical association; HMOX1 rna). coimmunoprecipitation, fibroblast, lung cell line, PMID 19289500
- HNRNPD interacts with ATF3 (physical association; ATF3 rna). coimmunoprecipitation, hepatocyte, hepatoma cell line, PMID 16109718
- HNRNPD interacts with CASP3 (physical association). coimmunoprecipitation, epithelial cell, cervical cancer cell line, PMID 15257295
- HNRNPD interacts with CCND1 (transcriptional regulation; CCND1 dna). coimmunoprecipitation, epithelial cell, cervical cancer cell line, PMID 15257295
- HNRNPD interacts with CDKN1A (transcriptional regulation; CDKN1A rna). coimmunoprecipitation, epithelial cell, cervical cancer cell line, PMID 15257295
- HNRNPD interacts with CSF2 (physical association; CSF2 rna). anti bait coimmunoprecipitation, eosinophilic myeloblast, peripheral blood, PMID 16273101; anti bait coimmunoprecipitation, T cell, peripheral blood mononuclear cell, PMID 17082615
- HNRNPD interacts with EIF4E (physical association; EIF4E rna). coimmunoprecipitation, epithelial cell, cervical cancer cell line, PMID 15257295
- HNRNPD interacts with EXOSC9 (physical association). anti bait coimmunoprecipitation, eosinophilic myeloblast, peripheral blood, PMID 16273101
- HNRNPD interacts with ILF3 (physical association). affinity chromatography technology, epithelial cell, cervical cancer cell line, PMID 17620417
- HNRNPD interacts with ILF3 (physical association). coimmunoprecipitation, epithelial cell, cervical cancer cell line, PMID 17620417; affinity chromatography technology, epithelial cell, cervical cancer cell line, PMID 17620417
- HNRNPD interacts with PTMA (physical association; PTMA rna). coimmunoprecipitation, epithelial cell, cervical cancer cell line, PMID 15257295
- HNRNPD interacts with RAB10 (physical association; RAB10 rna). coimmunoprecipitation, epithelial cell, cervical cancer cell line, PMID 15257295
- HNRNPD interacts with TGFB1 (physical association; TGFB1 rna). anti bait coimmunoprecipitation, eosinophilic myeloblast, peripheral blood, PMID 18188456
- HNRNPD interacts with TIA1 (physical association). coimmunoprecipitation, epithelial cell, cervical cancer cell line, PMID 17620417; affinity chromatography technology, epithelial cell, cervical cancer cell line, PMID 17620417
- HNRNPD interacts with TIAL1 (physical association; TIAL1 rna). coimmunoprecipitation, epithelial cell, cervical cancer cell line, PMID 17620417
- HNRNPD interacts with TIAL1 (physical association; TIAL1 rna). coimmunoprecipitation, epithelial cell, cervical cancer cell line, PMID 17620417; affinity chromatography technology, epithelial cell, cervical cancer cell line, PMID 17620417
- HNRNPD interacts with TXN (physical association; TXN rna). coimmunoprecipitation, epithelial cell, cervical cancer cell line, PMID 15257295
- HNRNPD interacts with XRCC5 (physical association; XRCC5 rna). coimmunoprecipitation, epithelial cell, cervical cancer cell line, PMID 15257295
- HNRNPD interacts with YWHAZ (physical association). anti bait coimmunoprecipitation, head and neck squamous cell carcinoma cell line, PMID 26318153
- HNRNPD physically associates with HNRNPD (physical association; HNRNPD as self, HNRNPD as self). coimmunoprecipitation, epithelial cell, cervical cancer cell line, PMID 17620417; affinity chromatography technology, epithelial cell, cervical cancer cell line, PMID 17620417
- IL8 interacts with HNRNPD (physical association; IL8 dna). anti bait coimmunoprecipitation, saliva, PMID 18650551
- KHSRP interacts with HNRNPD (physical association; KHSRP rna). coimmunoprecipitation, epithelial cell, cervical cancer cell line, PMID 17620417; affinity chromatography technology, epithelial cell, cervical cancer cell line, PMID 17620417
- PIN1 interacts with HNRNPD (physical association). anti bait coimmunoprecipitation, eosinophilic myeloblast, peripheral blood, PMID 16273101; coimmunoprecipitation, T cell, peripheral blood mononuclear cell, PMID 17082615